Organism: Homo sapiens
Category: Metabolite Pathway / Metabolic

## Reactions
1. Ethanolamine + Adenosine triphosphate => Adenosine diphosphate + Hydrogen Ion + O-Phosphoethanolamine; catalyst: Choline kinase alpha (CHKA); EC 2.7.1.82
2. Cytidine triphosphate + O-Phosphoethanolamine => CDP-Ethanolamine + Pyrophosphate; catalyst: Ethanolamine-phosphate cytidylyltransferase (PCYT2); EC 2.7.7.14
3. CDP-Ethanolamine + DG(11D5/11M3/0:0) => Cytidine monophosphate + PE(11D5/11M3); catalyst: Choline/ethanolaminephosphotransferase 1 (CEPT1)
4. PC(11D5/11M3) + L-Serine => PS(11D5/11M3) + Choline; catalyst: Phosphatidylserine synthase 1 (PTDSS1); EC 2.7.8.-
5. PS(11D5/11M3) => Carbon dioxide + PE(11D5/11M3); catalyst: Phosphatidylserine decarboxylase proenzyme (PISD)

## Linked pathways
Phosphatidylcholine Biosynthesis via PC(11D5/11M3)

## Proteins
Phosphatidylserine synthase 1 (PTDSS1, P48651); Phosphatidylserine decarboxylase proenzyme (PISD, Q9UG56); Ethanolamine-phosphate cytidylyltransferase (PCYT2, Q99447); Choline/ethanolaminephosphotransferase 1 (CEPT1, Q9Y6K0); Choline kinase alpha (CHKA, P35790)

## Metabolites
Adenosine diphosphate; Adenosine triphosphate; CDP-Ethanolamine; Carbon dioxide; Choline; Cytidine monophosphate; Cytidine triphosphate; DG(11D5/11M3/0:0); Ethanolamine; Hydrogen Ion; L-Serine; O-Phosphoethanolamine; PC(11D5/11M3); PE(11D5/11M3); PS(11D5/11M3); Pyrophosphate

## Summary
Phosphatidylethanolamines (PE) are a class of phospholipids that incorporate a phosphoric acid headgroup into a diacylglycerol backbone. They are the second most abundant phospholipid in eukaryotic cell membranes, and contrary to phosphatidylcholine, it is concentrated with phosphatidylserine in the cell membrane's inner leaflet. In Homo sapiens, there exist two phosphatidylethanolamine biosynthesis pathways. In the visualization, all enzymes that are dark green in colour are membrane-localized. The first pathway synthesizes phosphatidylethanolamine from ethanolamine via the Kennedy pathway. First, the cytosol-localized enzyme choline/ethanolamine kinase catalyzes the conversion of choline into phosphocholine. Second, choline-phosphate cytidylyltransferase, localized to the endoplasmic reticulum membrane, catalyzes the conversion of phosphocholine to CDP-choline. Last, choline/ethanolaminephosphotransferase catalyzes phosphatidylcholine biosynthesis from CDP-choline. It requires either magnesium or manganese ions as cofactors. Phosphatidylethanolamine is also synthesized from phosphatidylserine at the mitochondrial inner membrane by phosphatidylserine decarboxylase. Phosphatidylserine, itself, is synthesized using a base-exchange reaction with phosphatidylcholine. This reaction is catalyzed by phosphatidylserine synthase which is located in the endoplasmic reticulum membrane.

## References
PMID 22791820, PMID 10893425, PMID 19915674, PMID 1618328, PMID 16554811, PMID 15489334, PMID 9083101, PMID 14702039

Pathway: Phosphatidylethanolamine Biosynthesis PE(11D5/11M3) (SMP0030336, PW031218)